Pathway figure: Heme b biosynthesis pathway
Paper: Microbial Synthesis of Heme b: Biosynthetic Pathways, Current Strategies, Detection, and Future Prospects. Qiuyu Yang, et al. Molecules. 2023 Apr;28(8). PMC10144233, F1
Candidate Homo sapiens genes, from OCR of the figure and alias matching: CIT, MAL, HMBS, UROS, CP, UROD

Caption: Heme b biosynthesis pathway. The overall biosynthetic pathway of heme b can be divided into three parts. The orange arrows indicate the C5 pathway, the blue arrows indicate the C4 pathway, the green arrows indicate the protoporphyrin-dependent (PPD) pathway, the light blue arrows indicate the coproporphyrin-dependent (CPD) pathway, and the red arrows indicate the siroheme-dependent (SHD) pathway. OAA, oxaloacetate; MAL, malate; FUM, fumarate; SUC, succinate; SUC-COA, succinyl-CoA; α-KG, α-oxoglutarate; GLY, glycine; GLU, glutamate; GLU-tRNA, glutamyl-tRNA; GSA, glutamate-1-semialdehyde; 5-ALA, 5-aminolevulinic acid; PBG, porphobilinogen; HMB, hydroxymethylbilane; UPG I, uroporphyrinogen I; CPG I, coproporphyrinogen I; UPG III, uroporphyrinogen III; CPG III, coproporphyrinogen III; PPG IX, protoporphyrinogen IX; PP IX, protoporphyrin IX; CP III, coproporphyrin III; DDSH, 12,18-didecarboxysiroheme.
